Hexuronide and Hexuronate Degradation (SMP0000854, PW000834)

Organism: Escherichia coli
Category: Metabolite Pathway / Metabolic

Summary
Beta-D-glucuronosides, D-glucuronate and D-fructuronate can be used as a source of carbon for E.coli. They are imported into E.coli's periplasmic space by membrane-associated protein (UidC/gusC), and are further imported into cytoplasm by hydrogen symporter. Beta-glucuronides undergoes hydrolysis by beta-D-glucuronidase to form D-glucuronate. D-glucuronate is isomerized by D-glucuronate isomerase to form D-fructuronate. D-fructuronate is further reduced to D-mannonate by D-mannonate oxidoreductase. D-mannonate dehydratase dehydrated to yield 2-dehydro-3-deoxy-D-gluconate. At this point, a common enzyme, 2-keto-3-deoxygluconokinase, phosphorylates 2-dehydro-3-deoxy-D-gluconate to yield 2-dehydro-3-deoxy-D-gluconate-6-phosphate. This product is then process by KHG/KDPG aldolase which in turn produces D-Glyceraldehyde 3-phosphate and Pyruvic Acid which then go into their respective sub pathways: glycolysis and pyruvate dehydrogenase. The pathway can also start from 3 other points: a hydrogen ion symporter (gluconate/fructuronate transporter GntP) of D-fructuronate, a hydrogen ion symporter (Hexuronate transporter) of aldehydo-D-galacturonate that spontaneously turns into D-tagaturonate. This compound can also be obtained by the reaction of aldehydo-L-galactonate with a NAD dependent l-galactonate oxidoreductase resulting in the release of NADH, hydrogen ion. Tagaturonate then undergoes an NADH-dependent reduction to D-altronate through an altronate oxidoreductase. D-altronate undergoes dehydration to yield 2-dehydro-3-deoxy-D-gluconate, the third and last point where the reaction can start from a hydrogen symporter of a 2-dehydro-3-deoy-D-gluconate.

Proteins
2-dehydro-3-deoxygluconokinase (kdgK, P37647); KHG/KDPG aldolase (eda, P0A955); D-mannonate oxidoreductase (uxuB, P39160); Altronate oxidoreductase (uxaB, P0A6L7); 2-keto-3-deoxygluconate permease (kdgT, P0A712); Putative L-galactonate oxidoreductase (lgoD, P39400); L-galactonate transporter (lgoT, P39398); Altronate hydrolase (uxaA, P42604); Hexuronate transporter (exuT, P0AA79); Beta-glucuronidase (uidA, P05804); High-affinity gluconate transporter (gntP, P0AC95); Uronate isomerase (uxaC, P0A8G3); Glucuronide carrier protein (uidB, P0CE45); Membrane-associated protein UidC (uidC, Q47706); Mannonate dehydratase (uxuA, P24215)

Metabolites
2-Keto-3-deoxy-6-phosphogluconic acid; 2-Keto-3-deoxy-D-gluconic acid; Adenosine diphosphate; Adenosine triphosphate; Benzyl alcohol; Bilirubin diglucuronide; D-Altronate; D-Glyceraldehyde 3-phosphate; D-fructuronate; D-glucopyranuronate; D-mannonate; D-tagaturonate; Hydrogen Ion; NAD; NADH; Pyruvic acid; Water; aldehydo-D-galacturonate; aldehydo-D-glucuronate; aldehydo-L-galactonate

Reactions
1. Transport: Hydrogen Ion [Periplasmic Space] + aldehydo-D-galacturonate [Periplasmic Space] => aldehydo-D-galacturonate [Cytosol] + Hydrogen Ion [Cytosol]; transporter: Hexuronate transporter (exuT)
2. aldehydo-D-galacturonate => D-tagaturonate
3. NADH + D-tagaturonate + Hydrogen Ion => D-Altronate + NAD; enzyme: Altronate oxidoreductase (uxaB); EC 1.1.1.58
4. D-Altronate => 2-Keto-3-deoxy-D-gluconic acid + Water; enzyme: Altronate hydrolase (uxaA); EC 4.2.1.7
5. Transport: 2-Keto-3-deoxy-D-gluconic acid [Periplasmic Space] + Hydrogen Ion [Periplasmic Space] => Hydrogen Ion [Cytosol] + 2-Keto-3-deoxy-D-gluconic acid [Cytosol]; transporter: 2-keto-3-deoxygluconate permease (kdgT)
6. 2-Keto-3-deoxy-D-gluconic acid + Adenosine triphosphate => Adenosine diphosphate + Hydrogen Ion + 2-Keto-3-deoxy-6-phosphogluconic acid; enzyme: 2-dehydro-3-deoxygluconokinase (kdgK); EC 2.7.1.45
7. 2-Keto-3-deoxy-6-phosphogluconic acid => D-Glyceraldehyde 3-phosphate + Pyruvic acid; enzyme: multifunctional 2-keto-3-deoxygluconate 6-phosphate aldolase and 2-keto-4-hydroxyglutarate aldolase and oxaloacetate decarboxylase (eda); EC 4.1.3.16
8. Transport: aldehydo-L-galactonate [Periplasmic Space] + Hydrogen Ion [Periplasmic Space] => Hydrogen Ion [Cytosol] + aldehydo-L-galactonate [Cytosol]; transporter: L-galactonate transporter (lgoT)
9. aldehydo-L-galactonate + NAD => NADH + D-tagaturonate + Hydrogen Ion; enzyme: Putative L-galactonate oxidoreductase (lgoD); EC 1.1.1.-
10. Transport: Bilirubin diglucuronide [Extracellular Space] => Bilirubin diglucuronide [Periplasmic Space]; transporter: Membrane-associated protein UidC (uidC)
11. Transport: Hydrogen Ion [Periplasmic Space] + Bilirubin diglucuronide [Periplasmic Space] => Hydrogen Ion [Cytosol] + Bilirubin diglucuronide [Cytosol]; transporter: Glucuronide carrier protein (uidB)
12. Bilirubin diglucuronide + Water => D-glucopyranuronate + Benzyl alcohol; enzyme: β-D-glucuronidase (uidA); EC 3.2.1.31; in Cytosol
13. D-glucopyranuronate => aldehydo-D-glucuronate; spontaneous
14. aldehydo-D-glucuronate => D-fructuronate; enzyme: Uronate isomerase (uxaC); EC 5.3.1.12
15. Transport: Hydrogen Ion [Periplasmic Space] + D-fructuronate [Periplasmic Space] => Hydrogen Ion [Cytosol] + D-fructuronate [Cytosol]; transporter: High-affinity gluconate transporter (gntP)
16. D-fructuronate + NADH + Hydrogen Ion => D-mannonate + NAD; enzyme: D-mannonate oxidoreductase (uxuB); EC 1.1.1.57
17. D-mannonate => 2-Keto-3-deoxy-D-gluconic acid + Water; enzyme: Mannonate dehydratase (uxuA); EC 4.2.1.8

Linked pathways
Glycolysis and Pyruvate Dehydrogenase (SMP0000807) via Pyruvic acid, D-Glyceraldehyde 3-phosphate

References
PMID 26443361, PMID 11115104, PMID 4367415, PMID 9278503, PMID 16738553, PMID 19429622, PMID 7610040, PMID 3038546, PMID 3525742, PMID 9097039, PMID 8041620, PMID 1624451, PMID 3136164, PMID 1339418, PMID 8346018, PMID 11206551, PMID 11258796